Known (Pathway A) and proposed (Pathway B) metabolic transformations of mitragynine
7-Hydroxymitragynine Is an Active Metabolite of Mitragynine and a Key Mediator of Its Analgesic Effects. Andrew C. Kruegel, et al. ACS Cent Sci. 2019 Jun 26;5(6):992-1001. PMC6598159, F1
